Equation: dCMP + H2O + H(+) = dUMP + NH4(+)
Participants:
- dCMP [2'-deoxycytosine 5'-monophosphate(2−)]: CHEBI:57566; formula C9H12N3O7P, charge -2; SMILES Nc1ccn([C@H]2C[C@H](O)[C@@H](COP(=O)([O-])[O-])O2)c(=O)n1
- H2O [water]: CHEBI:15377; formula H2O, charge 0; SMILES O
- H(+) [hydron]: CHEBI:15378; formula H, charge 1; SMILES [H+]
- dUMP [dUMP(2−)]: CHEBI:246422; formula C9H11N2O8P, charge -2; SMILES O=c1ccn([C@H]2C[C@H](O)[C@@H](COP(=O)([O-])[O-])O2)c(=O)[nH]1
- NH4(+) [ammonium]: CHEBI:28938; formula H4N, charge 1; SMILES [NH4+]
Reaction SMILES (left to right): NC1=NC(=O)N([C@H]2C[C@H](O)[C@@H](COP(=O)([O-])[O-])O2)C=C1.[H]O[H].[H+]>>O=C1C=CN([C@H]2C[C@H](O)[C@@H](COP(=O)([O-])[O-])O2)C(=O)N1.[H][N+]([H])([H])[H]
Status: approved, chemically balanced.

Enzymes curated in Swiss-Prot (11 proteins, 11 organisms):
- Homo sapiens (Human): DCTD (P32321; physiological direction left-to-right; experimental; PMID:7685356)
- Caenorhabditis elegans: ZK643.2 (P30648)
- Drosophila melanogaster (Fruit fly): CG6951 (Q9VWA2)
- Enterobacteria phage T2 (Bacteriophage T2): CD (P00814)
- Enterobacteria phage T4 (Bacteriophage T4): CD (P16006)
- Mus musculus (Mouse): Dctd (Q8K2D6; physiological direction left-to-right; by similarity)
- Mycobacterium phage D29 (Mycobacteriophage D29): 36.1 (O22000)
- Pongo abelii (Sumatran orangutan) (Pongo pygmaeus abelii): DCTD (Q5RC69; physiological direction left-to-right; by similarity)
- Rattus norvegicus (Rat): Dctd (Q5M9G0; physiological direction left-to-right; by similarity)
- Saccharomyces cerevisiae (strain ATCC 204508 / S288c) (Baker's yeast): DCD1 (P06773; physiological direction left-to-right; curator inference; PMID:3023902)
- Schizosaccharomyces pombe (strain 972 / ATCC 24843) (Fission yeast): SPBC2G2.13c (O43012; by similarity)

Literature: PMID:7685356, PMID:8448179, PMID:15504034

Enzyme classification: EC 3.5.4.12, dCMP deaminase
Gene Ontology function: GO:0004132 dCMP deaminase activity
Cross-references: MetaCyc DCMP-DEAMINASE-RXN; Reactome R-HSA-73596.7; KEGG R01663
Rhea entry RHEA:22924.
